asiatic acid 28-O-[beta-D-glucosyl-(1->6)-beta-D-glucoside] + UDP-beta-L-rhamnose = asiaticoside + UDP + H(+)
Rhea reaction RHEA:84959

Participants:
- asiatic acid 28-O-[beta-D-glucosyl-(1->6)-beta-D-glucoside] [2α,3β,23α-trihydroxyurs-12-en-28-oic acid 28-O-[β-D-glucosyl-(1→6)-β-D-glucoside]]: CHEBI:234052; formula C42H68O15, charge 0; SMILES C[C@H]1[C@H](C)CC[C@]2(C(=O)O[C@@H]3O[C@H](CO[C@@H]4O[C@H](CO)[C@@H](O)[C@H](O)[C@H]4O)[C@@H](O)[C@H](O)[C@H]3O)CC[C@]3(C)C(=CC[C@@H]4[C@@]5(C)C[C@@H](O)[C@H](O)[C@@](C)(CO)[C@@H]5CC[C@]43C)[C@H]12
- UDP-beta-L-rhamnose [UDP-β-L-rhamnose(2−)]: CHEBI:83836; formula C15H22N2O16P2, charge -2; SMILES C[C@@H]1O[C@H](OP(=O)([O-])OP(=O)([O-])OC[C@H]2O[C@@H](n3ccc(=O)[nH]c3=O)[C@H](O)[C@@H]2O)[C@H](O)[C@H](O)[C@H]1O
- asiaticoside: CHEBI:79928; formula C48H78O19, charge 0; SMILES CC1CCC2(C(=O)OC3OC(COC4OC(CO)C(OC5OC(C)C(O)C(O)C5O)C(O)C4O)C(O)C(O)C3O)CCC3(C)C(=CCC4C5(C)CC(O)C(O)C(C)(CO)C5CCC43C)C2C1C
- UDP [UDP(3−)]: CHEBI:58223; formula C9H11N2O12P2, charge -3; SMILES O=c1ccn([C@@H]2O[C@H](COP(=O)([O-])OP(=O)([O-])[O-])[C@@H](O)[C@H]2O)c(=O)[nH]1
- H(+) [hydron]: CHEBI:15378; formula H, charge 1; SMILES [H+]
Reaction SMILES (left to right): [H][C@]12CC=C3[C@@](C)(CC[C@@]4(C(=O)O[C@@H]5O[C@H](CO[C@@H]6O[C@H](CO)[C@@H](O)[C@H](O)[C@H]6O)[C@@H](O)[C@H](O)[C@H]5O)CC[C@@H](C)[C@H](C)[C@@]34[H])[C@]1(C)CC[C@]1([H])[C@]2(C)C[C@@H](O)[C@H](O)[C@@]1(C)CO.C[C@@H]1O[C@H](OP(=O)([O-])OP(=O)([O-])OC[C@H]2O[C@@H](N3C=CC(=O)NC3=O)[C@H](O)[C@@H]2O)[C@H](O)[C@H](O)[C@H]1O>>[H]C12C3=CCC4([H])C(C)(CCC5([H])C(C)(CO)C(O)C(O)CC54C)C3(C)CCC1(C(=O)OC1OC(COC3OC(CO)C(OC4OC(C)C(O)C(O)C4O)C(O)C3O)C(O)C(O)C1O)CCC(C)C2C.O=C1C=CN([C@@H]2O[C@H](COP(=O)([O-])OP(=O)([O-])[O-])[C@@H](O)[C@H]2O)C(=O)N1.[H+]
Status: approved, chemically balanced.

Literature: PMID:40215734
